Organism: Homo sapiens

Regulation collected from pathway and interaction resources:
[this gene product] ([this gene product]) acts on [this gene product] [CellChatDB; PMID 27091502]
FLT4 (Vascular endothelial growth factor receptor 3) acts on [this gene product] [Cellinker; PMID 32589946]
UNC5C (Netrin receptor UNC5C) acts on [this gene product] [Cellinker; PMID 32589946]
AR (Androgen receptor) regulates transcription of [this gene product] [HTRIdb; PMID 20610535]

Intercellular roles and location: adhesion, cell adhesion, cell surface, cell surface ligand, ecm, intracellular, ligand, plasma membrane, plasma membrane transmembrane, receptor, secreted, transmembrane, transmembrane predicted

Target: FLRT2
Identifier: O43155
Protein name: Leucine-rich repeat transmembrane protein FLRT2